Model proposed to elucidate the regulatory role of TRIM22 in tumor growth and metastasis
TRIM22 inhibits endometrial cancer progression through the NOD2/NF-kB signaling pathway and confers a favorable prognosis. Liping Zhang, et al. Int J Oncol. 2020 May;56(5):1225-1239. PMC7115357, Figure 5

Schematic diagram of the model proposed to elucidate the regulatory role of TRIM22 in tumor growth and metastasis. TRIM22, tripartite motif-containing 22.

Candidate Homo sapiens genes, from OCR of the figure and alias matching: NFKBIA, TRIM22, NOD2
